achromobactin biosynthesis (MetaCyc pathway; reactions matched in BKMS-react)

1. citrate + ATP + L-serine = O-citryl-L-serine + AMP + diphosphate
   enzyme:  (EC 6.3.2)
   note: natural substrates
   ids: MetaCyc RXN-11607
2. citrate + ATP + ethanolamine = O-citryl-ethanolamine + AMP + diphosphate
   enzyme:  (EC 6.3.2)
   note: natural substrates
   ids: MetaCyc RXN-11609
3. O-citryl-ethanolamine + ATP + L-2,4-diaminobutanoate = H+ + diaminobutyryl-citryl-ethanolamine + AMP + diphosphate
   enzyme:  (EC 6.3.2)
   note: natural substrates
   ids: MetaCyc RXN-11610
4. diaminobutyryl-citryl-ethanolamine + ATP + 2-oxoglutarate = H+ + alpha-ketoglutaryl-diaminobutyryl-citryl-ethanolamine + AMP + diphosphate
   enzyme:  (EC 6.3.2)
   note: natural substrates
   ids: MetaCyc RXN-11611
5. diaminobutyryl-citryl-ethanolamine + ATP + 2-oxoglutarate = H+ + diaminobutyryl-citryl-ethanolamino-alpha-ketoglutarate + AMP + diphosphate
   enzyme:  (EC 6.3.2)
   note: natural substrates
   ids: MetaCyc RXN-11612
6. alpha-ketoglutaryl-diaminobutyryl-citryl-ethanolamine + ATP + 2-oxoglutarate = H+ + achromobactin + AMP + diphosphate
   enzyme:  (EC 6.3.2)
   note: natural substrates
   ids: MetaCyc RXN-11613
7. diaminobutyryl-citryl-ethanolamino-alpha-ketoglutarate + ATP + 2-oxoglutarate = H+ + achromobactin + AMP + diphosphate
   enzyme:  (EC 6.3.2)
   note: natural substrates
   ids: MetaCyc RXN-11614
8. H+ + O-citryl-L-serine = O-citryl-ethanolamine + CO2
   enzyme: no enzyme assigned
   note: natural substrates
   ids: MetaCyc RXN-11608
Gene names in square brackets are Swiss-Prot proteins with that EC number.